Reaction: S-Adenosyl-L-methionine + N-Acetyl-N6,O-didemethylpuromycin-5'-phosphate <-> S-Adenosyl-L-homocysteine + N-Acetyl-O-demethylpuromycin-5'-phosphate (SABIO-RK)